(+)-trans-verbenol (cpd25453) in ModelSEED biochemistry

formula C10H16O, charge 0, mass 152.0; SMILES CC1=C[C@H](O)[C@@H]2C[C@H]1C2(C)C; InChIKey WONIGEXYPVIKFS-VGMNWLOBSA-N

MetaCyc CPD-8833

Formed in:
- NADPH + 4-isopropylcyclohexenecarbaldehyde => NADP + H+ + (+)-trans-verbenol (rxn35902, EC 1.1.1.71)
- NADH + 4-isopropylcyclohexenecarbaldehyde => NAD + H+ + (+)-trans-verbenol (rxn35903, EC 1.1.1.71)
- NADPH + (R)-(+)-Citronellal => NADP + 3 H+ + (+)-trans-verbenol (rxn35967, EC 1.1.1.71)
- NADH + (R)-(+)-Citronellal => NAD + 3 H+ + (+)-trans-verbenol (rxn35968, EC 1.1.1.71)
- NADPH + (S)-(-)-Citronellal => NADP + 3 H+ + (+)-trans-verbenol (rxn36182, EC 1.1.1.71)
- NADH + (S)-(-)-Citronellal => NAD + 3 H+ + (+)-trans-verbenol (rxn36183, EC 1.1.1.71)
- NADPH + Decanal => NADP + 5 H+ + (+)-trans-verbenol (rxn36198, EC 1.1.1.71)
- NADH + Decanal => NAD + 5 H+ + (+)-trans-verbenol (rxn36199, EC 1.1.1.71)
- NADPH + Geranial => NADP + H+ + (+)-trans-verbenol (rxn36298, EC 1.1.1.71)
- NADH + Geranial => NAD + H+ + (+)-trans-verbenol (rxn36299, EC 1.1.1.71)